LMNA mutation
KEGG variant 4000v2, Homo sapiens
Type: Loss of function
Gene: LMNA  lamin A/C

[Variations]
mutations; OmimVar: 150330

[Networks]
Cytoskeleton in muscle cells (nt06539)

[Diseases]
Charcot-Marie-Tooth disease (H00264)
Dilated cardiomyopathy (H00294)
Familial partial lipodystrophy (H00420)
Emery-Dreifuss muscular dystrophy (H00563)
Congenital muscular dystrophies (CMD/MDC) (H00590)
Hutchinson-Gilford progeria syndrome (H00601)
Restrictive dermopathy (H00663)
Mandibuloacral dysplasia (H00665)
Heart-hand syndrome (H02725)

[References]
Briand N and Collas P. Laminopathy-causing lamin A mutations reconfigure lamina-associated domains and local spatial chromatin conformation. Nucleus 9:216-226 (2018) doi:10.1080/19491034.2018.1449498
Crasto S et al. The Broad Spectrum of LMNA Cardiac Diseases: From Molecular Mechanisms to Clinical Phenotype. Front Physiol 11:761 (2020) doi:10.3389/fphys.2020.00761
Brayson D and Shanahan CM. Current insights into LMNA cardiomyopathies: Existing models and missing LINCs. Nucleus 8:17-33 (2017) doi:10.1080/19491034.2016.1260798
Renou L et al. Heart-hand syndrome of Slovenian type: a new kind of laminopathy. J Med Genet 45:666-71 (2008) doi:10.1136/jmg.2008.060020
